Organism: Homo sapiens

Regulation collected from pathway and interaction resources:
- ATM (Serine-protein kinase ATM) acts on [this gene product] [SPIKE; PMID 17525332]
- Binding partners, no direction known: GADD45G [HuRI, IntAct; PMID 25416956, 31515488, 32296183]

Intercellular roles and location: intracellular

Target: AFAP1L1
Identifier: Q8TED9
Protein name: Actin filament-associated protein 1-like 1